RHEA:52204: chloroacetanilide N-alkylformylase

Enzyme classification: EC 1.14.15.23, chloroacetanilide N-alkylformylase
Equation: butachlor + 2 reduced [2Fe-2S]-[ferredoxin] + O2 + 2 H(+) = butyl formate + N-(2,6-diethylphenyl)-2-chloroacetamide + 2 oxidized [2Fe-2S]-[ferredoxin] + H2O
Left side:
- butachlor: CHEBI:3230; formula C17H26ClNO2, charge 0; SMILES CCCCOCN(C(=O)CCl)c1c(CC)cccc1CC
- O2 [dioxygen]: CHEBI:15379; formula O2, charge 0; SMILES O=O
- 2 x reduced [2Fe-2S]-[ferredoxin]: GENERIC:10001; reactive part [2Fe-2S](1+) (CHEBI:33738)
- 2 x H(+) [hydron]: CHEBI:15378; formula H, charge 1; SMILES [H+]
Right side:
- butyl formate: CHEBI:88514; formula C5H10O2, charge 0; SMILES CCCCOC=O
- N-(2,6-diethylphenyl)-2-chloroacetamide: CHEBI:136492; formula C12H16ClNO, charge 0; SMILES CCc1cccc(CC)c1NC(=O)CCl
- H2O [water]: CHEBI:15377; formula H2O, charge 0; SMILES O
- 2 x oxidized [2Fe-2S]-[ferredoxin]: GENERIC:10000; reactive part [2Fe-2S](2+) (CHEBI:33737)
Reaction SMILES (left to right): CCCCOCN(C(=O)CCl)C1=C(CC)C=CC=C1CC.S1[Fe]S[Fe+]1.S1[Fe]S[Fe+]1.O=O.[H+].[H+]>>[H]C(=O)OCCCC.CCC1=CC=CC(CC)=C1NC(=O)CCl.S1[Fe+]S[Fe+]1.S1[Fe+]S[Fe+]1.[H]O[H]
Status: approved, chemically balanced.
Cross-references: MetaCyc RXN-17547; KEGG R11812

Enzymes curated in Swiss-Prot (1 proteins, 1 organisms):
- Rhizorhabdus wittichii (strain DC-6 / KACC 16600) (Sphingomonas wittichii): cndA, Chloroacetanilide N-alkylformylase, oxygenase component (A0A059WLZ7; experimental; PMID:24928877)

Literature: PMID:24928877
